Dual role of Cav-1 Y14 phosphorylation: phosphorylat-ed caveolin (pYCav-1) is involved in the control of integrin-mediated signal transduction and caveolae-mediated cholesterol-enriched membrane microdomains (CEMM) endocy-tosis
Integrin regulation of caveolin function. Iñigo J Salanueva, et al. J Cell Mol Med. 2007 Sep;11(5):969-980. PMC4401268, F1a

Dual role of Cav-1 Y14 phosphorylation: phosphorylat-ed caveolin (pYCav-1) is involved in the control of integrin-mediated signal transduction and caveolae-mediated cholesterol-enriched membrane microdomains (CEMM) endocy-tosis. In adherent cells (A), pYCav-1 is retained mainly at focal adhesions and its concentration at caveolae is low. In focal adhesions (FA), pYCav-1 is involved in controlling cell polarity and directional migration. We propose a model in which pYCav-1 regulates Src activity by recruiting C–terminal Src kinase (Csk) to FA; Csk inhibits Src by phosphorylation and this modulates Src-dependent inactivation of Rho through p190RhoGAP. Moreover, integrin activation targets Rac and other proteins to caveolae/CEMMs, allowing interaction with effector molecules. In the case of Rac, integrins increase the affinity for Rac by modulating CEMMs, thus displacing Rac from its cytosolic ligand, Rho-GDI (magnification in A). This process may be controlled directly by integrins or by an unknown pathway that regulates the localization of pYCav-1 at focal adhesions, preventing CEMM internalization. The presence of CEMMs in the plasma membrane allows the activation of multiple signalling pathways. When integrin signalling is interrupted, as in suspended cells or at areas of the cell that transiently detach from the substrate (B), CEMMs are endocytosed by a mechanism involving pYCav-1 translocation to caveolae. This process uncouples many signalling intermediates from their effectors, thereby shutting down associated signalling pathways.

Possible Homo sapiens genes, matched automatically to the figure's text: CSK, CAV1, RHO, RHOD, RHOA, RHOB, RHOC, MTG1, CNTNAP1, ARHGAP1, PAK1, PAK2, PAK3, PAK4, PAK5, PAK6, AKT1, RAC1, RAC2, RAC3, RHOG, SRC, FGR, FYN, YES1, ARHGDIA, ARHGDIB, ARHGDIG
